# rdlA

Organism: Escherichia coli K-12 MG1655
Source: sRNATarBase 3

Repressed targets (1):
- ldrA, small toxic polypeptide LdrA: mRNA target

Regulator gene: ncRNA
